Relations of Homo sapiens androst-4-ene-3,17-dione in Recon X, through Pathway Commons
These relations were computed from reaction records, so a cited paper may support only one of the underlying steps.

androst-4-ene-3,17-dione is produced from 17alpha-hydroxyprogesterone [PMID 7578007, 10049998, 10406467, 12915666]; dehydroepiandrosterone [PMID 2243100, 9536209, 12832414]; testosterone [PMID 10049998].
androst-4-ene-3,17-dione is used to produce 5alpha-androstane-3,17-dione [PMID 14643063]; estrone [PMID 2171939, 8076586, 16322257]; formate [PMID 2171939, 8076586, 16322257]; testosterone [PMID 2197970, 8075637, 8099587, 8547185, 9536209, 10049998 and 1 more].